CCDC50 (Homo sapiens): relations recorded in Comparative Toxicogenomics Database
This database curates links between chemicals and genes. Its gene-to-gene pairs are inferred by rule, often only because both genes are linked to the same chemical, so the cited papers may not show a direct effect.

CCDC50 has its expression controlled by NOG [PMID 27188386].
CCDC50 has its state changed by OGA.
CCDC50 is affected by 4,4'-sulfonyldiphenol [PMID 34186270]; Arsenic [PMID 35994080]; Delta(9)-tetrahydrocannabinol [PMID 32103029]; FR900359 [PMID 37730182]; N(alpha)-methyl-L-tryptophan [PMID 31054353]; Resveratrol [PMID 23557933]; aflatoxin B1 [PMID 27153756]; all-trans-retinoic acid [PMID 33167477]; benzo[a]pyrene [PMID 27901495]; bisphenol A [PMID 29275510, 30816183, 31601247, 34186270]; caffeine [PMID 35688186]; cisplatin [PMID 27392435]; copper(II) sulfate [PMID 19549813]; crocidolite asbestos [PMID 18687144]; cyclosporin A [PMID 20106945]; dorsomorphin [PMID 27188386]; doxorubicin [PMID 29803840]; entinostat [PMID 26272509, 27188386]; enzyme inhibitor [PMID 23301498]; ethyl methanesulfonate [PMID 23649840]; indometacin [PMID 16984733]; ivermectin [PMID 32959892]; kojic acid [PMID 16595896]; leflunomide [PMID 28988120]; methyl methanesulfonate [PMID 23649840].
CCDC50 is affected by methylmercury chloride [PMID 28001369]; paracetamol [PMID 21420995, 33387578]; perfluorooctanoic acid [PMID 26879310]; phenylmercury acetate [PMID 26272509, 27188386]; sodium arsenite [PMID 28595984]; trichostatin A [PMID 24935251, 26272509, 27188386]; valproic acid [PMID 23179753, 24383497, 26272509, 27188386, 29154799].